CHITIN (cpd22519) in ModelSEED biochemistry

formula C32H52N4O21R2, charge 0; SMILES *O[C@@H]1O[C@H](CO)[C@@H](O[C@@H]2O[C@H](CO)[C@@H](O[C@@H]3O[C@H](CO)[C@@H](O[C@@H]4O[C@H](CO)[C@@H](O*)[C@H](O)[C@H]4NC(C)=O)[C@H](O)[C@H]3NC(C)=O)[C@H](O)[C@H]2NC(C)=O)[C@H](O)[C@H]1NC(C)=O

Synonyms: (1->4)-2-acetamido-2-deoxy-beta-D-glucan; [GlcNAc]n

MetaCyc CHITIN; BiGG chitin, chtn

Formed in:
- H2O + CHITIN <=> N-Acetyl-D-glucosamine + CHITIN (rxn60829)
Consumed in:
- CHITIN <=> Chitodextrins (rxn17919, EC 3.2.1.14)
- H2O + CHITIN <=> Acetate + Chitosan (rxn19293, EC 3.5.1.41)
- H2O + CHITIN <=> Chitobiose (rxn22996, EC 3.2.1.-)
- H2O + CHITIN <=> 2 Chitodextrins (rxn44069, EC 3.2.1.14)
- O2 + CHITIN + Donor-H2 <=> H2O + Acceptor + Chitodextrins + Chitin-NAc-D-glucono-1-5-lactone (rxn46805, EC 1.14.99.53)